NIT1 (nitrilase 1)
Signalling relations curated in SPIKE. Organism: Homo sapiens.

- Interacts with: DTNB (IP) [PMID 16713569]; XRCC6 (IP) [PMID 16169070, 16713569]; ZFYVE9 (IP) [PMID 15231748, 16713569]